Candidate Homo sapiens genes, from OCR of the figure and alias matching: GALT, MNS1, ALG3

Caption: N-glycan biosynthetic pathways in eukaryotes and glycoengineering. (a) the shared early steps in the ER leading to the Man8GlcNAc2 (M8) glycoform, which is translocated to Golgi for further processing; (b) processing and branching in mammalian host leading to mature glycoproteins; (c) glycan processing in yeast leading to hypermannosylation and its engineering being directed to the mammalian glycosylation pathway; (d) glycan processing in plants leading to plant-specific glycoform and its engineering being directed to the mammalian glycosylation pathway.
Paper: Emerging Technologies for Making Glycan-Defined Glycoproteins. Lai-Xi Wang, et al. ACS Chem Biol. ;7(1):110-122. PMC3262938, F2
Pathway figure: N-glycan biosynthetic pathways in eukaryotes and glycoengineering
